The Fatty Acid Exporter (FAX) Family (TC 2.A.126)

Transporter Classification Database family. Class 2: Electrochemical Potential-driven Transporters; subclass 2.A: Porters (uniporters, symporters, antiporters).

Fatty acid synthesis in plants occurs in plastids, and these compounds are exported for subsequent acyl editing and lipid assembly in the cytosol and endoplasmatic reticulum. Li et al. 2015 identified FAX1 (fatty acid export 1) in the chloroplast inner envelope. FAX1 mutants in Arabidopsis thaliana are deficient for biomass production, male fertility and synthesis of fatty acid-derived compounds such as lipids, ketone waxes, and pollen cell wall materials. Determination of lipid, fatty acid and wax contents revealed that endoplasmatic reticulum (ER)-derived lipids decreased when FAX1 was missing, but levels of several plastid-produced species increased. fax1 over-expression gave the opposite behavior, including a pronounced increase of triacyglycerol oils in flowers and leaves.The cuticular layer of stems from fax1 knockout lines was reduced in C29 ketone wax compounds. Since in yeast, FAX1 could complement fatty acid transport defects, Li et al. 2015 concluded that FAX1 mediates fatty acid export from plastids. In vertebrates, FAX1 homologues are related mitochondrial membrane proteins.